A KEGG ortholog group

[Pathways]
- Mitophagy - animal (map04137)
- Mitophagy - yeast (map04139)
- Peroxisome - yeast (map04149)

[Functional classification]
- KEGG Orthology (KO) > Brite Hierarchies > Protein families: genetic information processing > Mitochondrial biogenesis
- Mitochondrial biogenesis > Mitochondrial quality control factors > Mitochondrial dynamics > Fission and Fusion factors

Name of this ortholog: mitochondrial fission 1 protein
KEGG ortholog K17969
Symbol: FIS1, TTC11, MDV2

[Genes in model organisms]
- Homo sapiens (human): FIS1
- Mus musculus (house mouse): Fis1
- Drosophila melanogaster (fruit fly): Fis1
- Caenorhabditis elegans (nematode): fis-2
- Saccharomyces cerevisiae (budding yeast): FIS1
- Arabidopsis thaliana (thale cress): BIGYIN, FIS1B
- Rattus norvegicus (rat): Fis1
- Danio rerio (zebrafish): fis1
- Schizosaccharomyces pombe (fission yeast): fis1

[References]
- Koch A et al. A role for Fis1 in both mitochondrial and peroxisomal fission in mammalian cells. Mol Biol Cell 16:5077-86 (2005) doi:10.1091/mbc.E05-02-0159
- Mozdy AD et al. Dnm1p GTPase-mediated mitochondrial fission is a multi-step process requiring the novel integral membrane component Fis1p. J Cell Biol 151:367-80 (2000) doi:10.1083/jcb.151.2.367
